Text mining of the figure suggests these Homo sapiens genes: EGFR, SHE, KRT10, KRT14, BCL2, EBAG9, CTSD, KRT19, TFF1, PGR, TF

Caption: Schematic illustration of estrogen signaling pathway altered in breast cancer associated with AIMSS
Paper: Plasma Proteomics and Metabolomics of Aromatase Inhibitors-Related Musculoskeletal Syndrome in Early Breast Cancer Patients. Feng Jing, et al. Metabolites. 2025 Mar;15(3). PMC11943704, F5
Pathway figure: Plasma Proteomics and Metabolomics of Aromatase Inhibitors-Related Musculoskeletal Syndrome in Early Breast Cancer Patients
